Organism: Homo sapiens

## Subunits
DNA (cytosine-5)-methyltransferase 3A (DNMT3A, UniProt Q9Y6K1), EC 2.1.1.37. Required for genome-wide de novo methylation and is essential for the establishment of DNA methylation patterns during development. DNA methylation is coordinated with methylation of histones. It modifies DNA in a non-processive manner and also methylates non-CpG sites. May preferentially methylate DNA linker between 2 nucleosomal cores and is inhibited by histone H1. Plays a role in paternal and maternal imprinting. Required for methylation of most imprinted loci in germ cells. Acts as a transcriptional corepressor for ZNF238. Can actively repress transcription through the recruitment of HDAC activity (By similarity).
DNA (cytosine-5)-methyltransferase 3-like (DNMT3L, UniProt Q9UJW3). Catalytically inactive regulatory factor of DNA methyltransferases. It is essential for the function of DNMT3A and DNMT3B. Activates DNMT3A and DNMT3B by binding to their catalytic domain. Accelerates the binding of DNA and AdoMet to the methyltransferases and dissociates from the complex after DNA binding to the methyltransferases. Recognizes unmethylated histone H3 lysine 4 (H3K4) and induces de novo DNA methylation by recruitment or activation of DNMT3.

Enzyme or complex: DNMT3L-DNMT3A	complex